S1a-S3a:*-S4a:R-R
KEGG reaction class RC00473 (atom-type changes at the reaction centre, the different atoms and the matched atoms)

## Substrate-product pairs
  Thiol / S-Alkyl thiosulfate

## Reactions
  3'-Phosphoadenylyl sulfate + Thiol <=> Adenosine 3',5'-bisphosphate + S-Alkyl thiosulfate (R01236)
